CD9 signaling
Novel CD9-targeted therapies in gastric cancer. Yoko Murayama, et al. World J Gastroenterol. 2015 Mar 21;21(11):3206-3213. PMC4363749, F2

CD9 signaling. CD9-EGFR and CD9-β1 integrin co-localize on the cell surface. CD9 enhances the internalization of EGFR and reduces EGF-EGFR-induced signals[]. CD9 ligation induced apoptosis via the selective activation of JNK and p38 MAPK pathway as well as caspase-3 and the p46 Shc isoform[]. CD9 modulates integrin-dependent cell motility, cell migration, adhesion strengthening, and spreading[,]. EGFR: Epidermal growth factor receptor; p38 MAPK: p38 mitogen-activated-protein kinase; JNK: c-Jun NH2-terminal kinase; FAK: Focal adhesion kinase.
